ING1 (inhibitor of growth family, member 1)
Signalling relations curated in SPIKE. Organism: Homo sapiens.

Member of: SIN3A complex (complex)
Upstream: 14-3-3 inhibits (-) the regulation of CDKN1A by ING1 by physical interaction, acting on ING1 [Gong 2006, PMID 16581770]
Upstream: 14-3-3 inhibits (-) ING1 by physical interaction. 14-3-3 binding resulted in significant amounts of p33(ING1b) protein being tethered in the cytoplasm. the 14-3-3 proteins play a crucial role in regulating the activity of p33(ING1b) by directing its subcellular localization. [Gong 2006, PMID 16581770]
Downstream: ING1 activates (+) CDKN1A [Gong 2006, PMID 16581770]
Downstream: ING1 inhibits (-) CCNB1 by transcription regulation [Campos 2004, PMID 15526165]
Downstream: ING1 activates (+) SIN3A complex by physical interaction, acting on HDAC1 [Chi 2010, PMID 20574448]
Interacts with: SAP30 (IP) [PMID 16713569]; PCNA (IP) [PMID 16713569]; TP53 (IP) [PMID 9440695, 16713569]; H3K4-met (CHIP) [PMID 18682256]; NQO1 [PMID 18388957]; EP300 (IP) [PMID 12015309, 16713569]; COPS2 (IP) [PMID 17929852]; CTRL (IP) [PMID 18388957]; RBBP4 (IP) [PMID 16713569]; HDAC1 (IP) [PMID 16713569]; MRGBP (Y2H) [PMID 17145710]